# Ac-hMCH-(6-16)-NH2
Type: peptide

Targets:
MCH1 receptor [MCHR1] (agonist, full agonist; pIC50 9.7-9.9; human; PMID 12009900)
MCH2 receptor [MCHR2] (agonist, full agonist; pIC50 8.4-8.8; human; PMID 12009900)